EC 7.2.2.1: Na(+)-transporting two-sector ATPase

Reaction catalysed:
- 4 Na(+)(in) + ATP + H2O = 4 Na(+)(out) + ADP + phosphate + H(+)
Other names: ATP synthase, sodium ion specific; Na(+)-translocating ATPase; sodium-transporting two-sector ATPase
Comments:
- A multisubunit ATPase transporter found in some halophilic or alkalophilic bacteria that functions in maintaining sodium homeostasis.
- The enzyme is similar to EC 7.1.2.2 but pumps Na(+) rather than H(+). cf. EC 7.2.2.3 and EC 7.2.2.4.
- Formerly EC 3.6.3.15.
Class: Translocases (EC 7.-.-.-) > Catalysing the translocation of inorganic cations (EC 7.2.-.-) > Linked to the hydrolysis of a nucleoside triphosphate (EC 7.2.2.-)
Rhea reactions: 4 Na(+)(in) + ATP + H2O = 4 Na(+)(out) + ADP + phosphate + H(+) (RHEA:58156)

Swiss-Prot proteins (5 in 3 organisms):
- Acetobacterium woodii (strain ATCC 29683 / DSM 1030 / JCM 2381 / KCTC 1655 / WB1): atpA (P50000), atpD (P50002)
- Enterococcus hirae (strain ATCC 9790 / DSM 20160 / JCM 8729 / LMG 6399 / NBRC 3181 / NCIMB 6459 / NCDO 1258 / NCTC 12367 / WDCM 00089 / R): ntpA (Q08636)
- Propionigenium modestum: atpA (P29706), atpD (P29707)
